MNXR172416: reaction in the MetaNetX namespace

Reaction: RhebGTP = RhebGDP + phosphate
Not balanced or not checked.
Compounds:
- RhebGTP (MNXM1099892; sabiorkM:30431)
- RhebGDP (MNXM1099895; sabiorkM:30435)
- phosphate (MNXM9; chebi:43474), HO4P, charge -2, SMILES [H]OP(=O)([O-])[O-]

The same reaction in each source database:
- SABIO-RK 14570: RhebGTP = Phosphate + RhebGDP
